MNXR130624: phenylalanine ammonia-lyase

Reaction: 2,3,4,5,6-Pentafluoro-L-phenylalanine = 2,3,4,5,6-Pentafluoro-trans-cinnamate + NH4(+)
Mass and charge balanced.
Compounds:
- 2,3,4,5,6-Pentafluoro-L-phenylalanine (MNXM165586; sabiorkM:26717), C9H6F5NO2, charge 0, SMILES N[C@@H](CC1=C(F)C(F)=C(F)C(F)=C1F)C(=O)O
- 2,3,4,5,6-Pentafluoro-trans-cinnamate (MNXM165587; sabiorkM:26716), C9H2F5O2, charge -1, SMILES O=C([O-])/C=C/C1=C(F)C(F)=C(F)C(F)=C1F
- NH4(+) (MNXM729302; chebi:28938), H4N, charge 1, SMILES [H][N+]([H])([H])[H]
EC numbers: 4.3.1.24 (phenylalanine ammonia-lyase)

The same reaction in each source database:
- SABIO-RK 11591: 2,3,4,5,6-Pentafluoro-L-phenylalanine = NH3 + 2,3,4,5,6-Pentafluoro-trans-cinnamate
